Type I inositol 1,4,5-trisphosphate 5-phosphatase (gene INPP5A, UniProt Q14642, HMDBP00361, locus 10q26.3); also called 5PTase

Organism: Homo sapiens
EC: 3.1.3.56
Location: Lipid-anchor; Membrane
General function: Involved in inositol or phosphatidylinositol phosphatase activity
Specific function: Major isoenzyme hydrolyzing the calcium-mobilizing second messenger Ins(1,4,5)P3, this is a signal-terminating reaction.
Domains: Exo_endo_phos (PF03372)

Reactions
reaction R03430 (experimental data)
reaction R03394 (experimental data)

Associated metabolites
Calcium; Phosphate; D-myo-Inositol 1,4-bisphosphate; myo-Inositol 1,3,4,5-tetrakisphosphate; Inositol 1,3,4-trisphosphate; myo-Inositol 1,4,5-trisphosphate; Water

Pathways
Inositol phosphate metabolism (map00562); Phosphatidylinositol signaling system (map04070)

Gene Ontology
Biological process: phosphatidylinositol phosphorylation; cell communication
Cellular component: membrane
Function: hydrolase activity, acting on ester bonds; catalytic activity; hydrolase activity; phosphoric ester hydrolase activity; phosphatase activity; inositol or phosphatidylinositol phosphatase activity
Molecular function: inositol-1,3,4,5-tetrakisphosphate 5-phosphatase activity; inositol-1,4,5-trisphosphate 5-phosphatase activity; inositol-polyphosphate 5-phosphatase activity

References
PMID 15489334, PMID 15164054, PMID 8013665, PMID 8006039